Curated chemical-gene interactions, Comparative Toxicogenomics Database
Organism: Homo sapiens

The compound results in increased expression of mRNA:
- CNR1, IL6, MAPK8, TNF (PMID 30550854)

Interactions in context:
- the compound analog inhibits the reaction [3-(2-hydroxy-4-(1,1-dimethylheptyl)phenyl)-4-(3-hydroxypropyl)cyclohexanol binds to and results in increased activity of CNR1 protein] (PMID 27429655)
- the compound analog inhibits the reaction [[3-(2-hydroxy-4-(1,1-dimethylheptyl)phenyl)-4-(3-hydroxypropyl)cyclohexanol binds to and results in increased activity of CNR1 protein] inhibits the reaction [Colforsin results in increased chemical synthesis of Cyclic AMP]] (PMID 27429655)
- the compound analog inhibits the reaction [3-(2-hydroxy-4-(1,1-dimethylheptyl)phenyl)-4-(3-hydroxypropyl)cyclohexanol binds to CNR1 protein] (PMID 27527584)
- the compound inhibits the reaction [3-(2-hydroxy-4-(1,1-dimethylheptyl)phenyl)-4-(3-hydroxypropyl)cyclohexanol binds to CNR1 protein] (PMID 27527584)
- the compound analog inhibits the reaction [3-(2-hydroxy-4-(1,1-dimethylheptyl)phenyl)-4-(3-hydroxypropyl)cyclohexanol binds to and results in increased activity of CNR2 protein] (PMID 27429655)
- the compound analog inhibits the reaction [[3-(2-hydroxy-4-(1,1-dimethylheptyl)phenyl)-4-(3-hydroxypropyl)cyclohexanol binds to and results in increased activity of CNR2 protein] inhibits the reaction [Colforsin results in increased chemical synthesis of Cyclic AMP]] (PMID 27429655)
- the compound analog inhibits the reaction [3-(2-hydroxy-4-(1,1-dimethylheptyl)phenyl)-4-(3-hydroxypropyl)cyclohexanol binds to CNR2 protein] (PMID 27527584)
- the compound inhibits the reaction [3-(2-hydroxy-4-(1,1-dimethylheptyl)phenyl)-4-(3-hydroxypropyl)cyclohexanol binds to CNR2 protein] (PMID 27527584)
- the compound analog inhibits the reaction [lysophosphatidylinositol binds to and results in increased activity of GPR55 protein] (PMID 27429655)

Effects on cell and tissue processes:
- the compound affects the reaction [[[CNR1 protein affects the susceptibility to Colforsin] which affects cAMP metabolic process] which affects the abundance of Cyclic AMP], in CHO Cells (PMID 27527584)
- the compound affects the reaction [[[CNR2 protein affects the susceptibility to Colforsin] which affects cAMP metabolic process] which affects the abundance of Cyclic AMP], in CHO Cells (PMID 27527584)
- the compound analog affects the reaction [[[CNR1 protein affects the susceptibility to Colforsin] which affects cAMP metabolic process] which affects the abundance of Cyclic AMP], in CHO Cells (PMID 27527584)
- the compound analog affects the reaction [[[CNR2 protein affects the susceptibility to Colforsin] which affects cAMP metabolic process] which affects the abundance of Cyclic AMP], in CHO Cells (PMID 27527584)
- the compound analog inhibits the reaction [[lysophosphatidylinositol binds to and results in increased activity of GPR55 protein] which results in increased desensitization of G protein-coupled receptor signaling pathway by arrestin], in CHO Cells (PMID 27429655)
- the compound results in increased reactive oxygen species biosynthetic process, in Neurons, Cell Line, Tumor (PMID 30550854)
- [NAD results in increased xenobiotic metabolic process] which results in increased oxidation of the compound metabolite, in Liver, Cytosol (PMID 27421777)

Compound: N-(1-adamantyl)-1-pentylindazole-3-carboxamide (MeSH C000606545)
